Reaction: Phosphate + (1,4-alpha-D-Glucosyl)n <-> D-Glucose 1-phosphate + (1,4-alpha-D-Glucosyl)n (SABIO-RK)

Rattus norvegicus: phosphorylase (EC 2.4.1.1). Source: Control of glucose utilization in working perfused rat heart (PMID 7929251).
  Phosphate + (1,4-alpha-D-Glucosyl)n => (1,4-alpha-D-Glucosyl)n + D-Glucose 1-phosphate; tissue heart; rate law Michaelis-Menten; pH 7.2, 38 °C; Km((1,4-alpha-D-Glucosyl)n) 0.0001 M, Vmax 0.0007817 ± 4.267e-05 M s^-1
  (1,4-alpha-D-Glucosyl)n + D-Glucose 1-phosphate => (1,4-alpha-D-Glucosyl)n + Phosphate; tissue heart; rate law Michaelis-Menten; pH 7.2, 38 °C; Vmax 0.05583 M s^-1, Km(D-Glucose 1-phosphate) 0.005 M
  (1,4-alpha-D-Glucosyl)n + Phosphate => (1,4-alpha-D-Glucosyl)n + D-Glucose 1-phosphate; tissue heart; rate law Reversible Michaelis-Menten; pH 7.2, 38 °C; Vmax 0.0007817 ± 4.267e-05 M s^-1, Km(D-Glucose 1-phosphate) 0.005 M, Km((1,4-alpha-D-Glucosyl)n) 0.0001 M, Vmax 0.05583 M s^-1
Zapus hudsonius: phosphorylase (EC 2.4.1.1). Source: Regulation of liver metabolism by enzyme phosphorylation during mammalian hibernation (PMID 2948958).
  Phosphate + (1,4-alpha-D-Glucosyl)n => D-Glucose 1-phosphate + (1,4-alpha-D-Glucosyl)n; tissue liver
  Phosphate + (1,4-alpha-D-Glucosyl)n => (1,4-alpha-D-Glucosyl)n + D-Glucose 1-phosphate; tissue liver
  (1,4-alpha-D-Glucosyl)n + Phosphate => (1,4-alpha-D-Glucosyl)n + D-Glucose 1-phosphate; tissue liver